Cell cycle pathway and common checkpoints
Hepatocellular Carcinoma: Causes, Mechanism of Progression and Biomarkers. Amit Kumar Singh, et al. Curr Chem Genom Transl Med. 2018;12:9-26. PMC6047212, Fig. (3)

Cell cycle pathway and common checkpoints. The downward arrows indicate decreased expression of Ink4 family of Cdk inhibitor (p16) and Cip/Kinase inhibitory protein (Kip) family inhibitor (p21/27) during hepatocarcinogenesis. Release of E2F transcription factor leads to G1 to S transition.
